Pathway: D-alanine biosynthesis
Organism: Staphylococcus aureus (strain MW2)

Class: Amino-acid biosynthesis

Sub-pathway: D-alanine from L-alanine
Step 1 of 1: Alanine racemase 1, gene alr1 (MW1994), UniProt P63481, EC 5.1.1.1
  L-alanine = D-alanine [RHEA:20249]
  Cofactors: pyridoxal 5'-phosphate
  Evidence for the pathway: by sequence model
